MNXR124220: mevalonate kinase

Reaction: (R)-mevalonate + ATP = ADP + Mevalonate 5-phosphate
Not balanced or not checked.
EC numbers: 2.7.1.36 (mevalonate kinase)

The same reaction in each source database:
- SABIO-RK 6922: ATP + Mevalonate = ADP + Mevalonate 5-phosphate
